MNXR180690: oleoyl-[acyl-carrier-protein] hydrolase ((9Z)-n-C18:1)

Reaction: (9Z)-octadecenoate + ACP = Cis-octadec-9-enoyl-[acyl-carrier protein] ((9Z)-n-C18:1) + H2O
Not balanced or not checked.

The same reaction in each source database:
- ModelSEED rxn34725 (oleoyl-[acyl-carrier-protein] hydrolase ((9Z)-n-C18:1); R_FA1819ZACPH): H2O + cis-octadec-9-enoyl-[acyl-carrier protein] ((9Z)-n-C18:1) = H+ + ACP + octadecenoate (18:1(9Z))
